Data on one enzyme class from the literature (BRENDA) (part 3 of 6)
Reaction: Hydrolysis of proteins, including elastin, by preferential cleavage: -Ala-/- > -Val-/-
IC50 in Homo sapiens: 980 mM for alpha1-antitrypsin (MeOSuc-AAPV-4-nitroanilide as substrate, 1% Triton X-100 (w/v), 20% dimethylformamide (v/v), pH 8.0, IC50 = 0.98 M) [Wiesner 2005]; 1900 mM for elafin (MeOSuc-AAPV-4-nitroanilide as substrate, 1% Triton X-100 (w/v), 20% dimethylformamide (v/v), pH 8.0, IC50 = 1.9 M) [Wiesner 2005]; 117000 mM for Eglin c (MeOSuc-AAPV-4-nitroanilide as substrate, 1% Triton X-100 (w/v), 20% dimethylformamide (v/v), pH 8.0, IC50 = 117 M) [Wiesner 2005]; 0.00022 mM for (E)-4-(N-(2-(1-(hydroxyimino)ethyl)phenyl)sulfamoyl)phenyl pivalate (pH 7.4, 30°C) [Hwang 2015]; 0.00031 mM for 4-(N-(2-(2-hydroxyethylcarbamoyl)phenyl)sulfamoyl)phenyl pivalate (pH 7.4, 30°C) [Hwang 2015]; 0.00034 mM for sivelestat (pH 7.4, 30°C) [Hwang 2015]; 0.00036 mM for 4-(N-(2-butyrylphenyl)sulfamoyl)phenyl pivalate (pH 7.4, 30°C) [Hwang 2015]; 0.00047 mM for 4-(N-(2-acetylphenyl)sulfamoyl)phenyl pivalate (pH 7.4, 30°C) [Hwang 2015]; 0.00053 mM for (E)-4-(N-(2-(1-(hydroxyimino)methyl)phenyl)sulfamoyl)phenyl pivalate (pH 7.4, 30°C) [Hwang 2015]; 0.00061 mM for (E)-4-(N-(2-(1-(methoxyimino)ethyl)phenyl)sulfamoyl)phenyl pivalate (pH 7.4, 30°C) [Hwang 2015]; 0.00061 mM for 2-hydroxyethyl 2-(4-(pivaloyloxy)phenylsulfonamido)benzoate (pH 7.4, 30°C) [Hwang 2015]; 0.00109 mM for 4-(N-(2-propionylphenyl)sulfamoyl)phenyl pivalate (pH 7.4, 30°C) [Hwang 2015]; 0.00173 mM for (E)-4-(N-(2-(1-(hydroxyimino)butyl)phenyl)sulfamoyl)phenyl pivalate (pH 7.4, 30°C) [Hwang 2015]; 0.00205 mM for 4-(N-(2-formylphenyl)sulfamoyl)phenyl pivalate (pH 7.4, 30°C) [Hwang 2015]; 0.00205 mM for methyl 2-(4-(pivaloyloxy)benzamido)benzoate (pH 7.4, 30°C) [Hwang 2015]; 0.00231 mM for 4-(N-(2-pentanoyl phenyl)sulfamoyl)phenyl pivalate (pH 7.4, 30°C) [Hwang 2015]; 0.00237 mM for (Z)-4-(N-(2-(1-(methoxyimino)ethyl)phenyl)sulfamoyl)phenyl pivalate (pH 7.4, 30°C) [Hwang 2015]; 0.0025 mM for (E)-4-(N-(2-(1-(hydroxyimino)propyl)phenyl)sulfamoyl)phenyl pivalate (pH 7.4, 30°C) [Hwang 2015]; 0.00302 mM for ethyl 2-(4-(pivaloyloxy)benzamido)benzoate (pH 7.4, 30°C) [Hwang 2015]; 0.00391 mM for propyl 2-(4-(pivaloyloxy)benzamido)benzoate (pH 7.4, 30°C) [Hwang 2015]; 0.00494 mM for methyl 2-(4-(3,3,3-trifluoro-2,2-dimethylpropanoyloxy)phenylsulfonamide)benzoate (pH 7.4, 30°C) [Hwang 2015]; 0.01 mM for methyl 2-(4-(3,3,3-trifluoro-2,2-dimethylpropanoyloxy)benzamido)benzoate (pH 7.4, 30°C) [Hwang 2015]; 0.01 mM for ethyl 2-(4-(3,3,3-trifluoro-2,2-dimethylpropanoyloxy)benzamido)benzoate (pH 7.4, 30°C) [Hwang 2015]
IC50 in Homo sapiens: 0.01 mM for propyl 2-(4-(3,3,3-trifluoro-2,2-dimethylpropanoyloxy)benzamido)benzoate (pH 7.4, 30°C) [Hwang 2015]; 0.01 mM for methyl 2-(4-pivalamidophenylsulfonamido)benzoate (pH 7.4, 30°C) [Hwang 2015]; 0.01 mM for 4-(N-(2-acetylphenyl)sulfamoyl)phenyl 2-methylpropane-2-sulfinate (pH 7.4, 30°C) [Hwang 2015]; 0.01 mM for 4-(N-(2-formylphenyl)sulfamoyl)phenyl 2-methylpropane-2-sulfinate (pH 7.4, 30°C) [Hwang 2015]
KM in Homo sapiens: 0.028 mM for tert-butyloxycarbonyl-Ala-Ala-Val-thiobenzyl ester [Kam 1992]; 0.031 mM for tert-butyloxycarbonyl-Ala-Ala-Ile-thiobenzyl ester [Kam 1992]; 0.061 mM for tert-butyloxycarbonyl-Ala-Ala-Met-thiobenzyl ester [Kam 1992]; 0.063 mM for tert-butyloxycarbonyl-Ala-Ala-norvaline-thiobenzyl ester [Kam 1992]; 0.106 mM for tert-butyloxycarbonyl-Ala-Ala-Ala-thiobenzyl ester [Kam 1992]; 0.148 mM for succinyl-Ala-Ala-norvaline-thiobenzyl ester [Kam 1992]; Km values of peptidyl thiobenzyl esters [Brubaker 1992]; 0.013 mM for MeOSuc-Lys(2-picolinoyl)-Tyr-Asp-Val-p-nitroanilide (pH 7.4, 25°C) [Koehl 2003]; 0.1 mM for MeOSuc-Lys(2-picolinoyl)-Tyr-Asp-Ala-p-nitroanilide (pH 7.4, 25°C) [Koehl 2003]; 0.14 mM for MeOSuc-Lys(2-picolinoyl)-Ala-Pro-Val-p-nitroanilide (pH 7.4, 25°C) [Koehl 2003]; 0.17 mM for Suc-Ala-Tyr-Leu-Val-p-nitroanilide (pH 7.4, 25°C) [Koehl 2003]; 0.38 mM for Suc-Ala-Ala-Pro-2-aminobutyric acid-p-nitroanilide (pH 7.4, 25°C) [Koehl 2003]; 0.47 mM for MeOSuc-Ala-Ala-Pro-Val-p-nitroanilide (pH 7.4, 25°C) [Koehl 2003]; 0.5 mM for Suc-Ala-Ala-Pro-Nva-p-nitroanilide (pH 7.4, 25°C) [Koehl 2003]; 0.6 mM for Suc-Ala-Ala-Pro-Val-p-nitroanilide (pH 7.4, 25°C) [Koehl 2003]; 0.62 mM for Suc-Ala-Ala-Asp-Val-p-nitroanilide (pH 7.4, 25°C) [Koehl 2003]; 0.64 mM for Suc-Ala-Ala-Pro-Ile-p-nitroanilide (pH 7.4, 25°C) [Koehl 2003]; 0.9 mM for Suc-Leu-Val-Glu-Ala-p-nitroanilide (pH 7.4, 25°C) [Koehl 2003]; 0.97 mM for Suc-Ala-Ala-Glu-Val-p-nitroanilide (pH 7.4, 25°C) [Koehl 2003]; 1.9 mM for Suc-Ala-Ala-Pro-Ala-p-nitroanilide (pH 7.4, 25°C) [Koehl 2003]; 2 mM for Boc-Ala-Ala-Pro-Ala-p-nitroanilide (pH 7.4, 25°C) [Koehl 2003]; 2.7 mM for Ac-Ala-Ala-Pro-Ala-p-nitroanilide (pH 7.4, 25°C) [Koehl 2003]; 2.8 mM for Ac-Ala-Ala-Pro-Val-p-nitroanilide (pH 7.4, 25°C) [Koehl 2003]; 0.0065 mM for Abz-VADCADY(NO2) (37°C, pH 7.4, 150 mM NaCl) [Korkmaz 2004]; 0.61 mM for MeOSuc-AIPM-4-nitroanilide (52 mM NaCl, 0.5% Triton X-100 (w/v), 10% dimethylformamide (v/v), pH 8.0) [Wiesner 2005]; 1.2 mM for MeOSuc-AAPV-4-nitroanilide (52 mM NaCl, 0.5% Triton X-100 (w/v), 10% dimethylformamide (v/v), pH 8.0) [Wiesner 2005]; 3.7 mM for Suc-AAPV-4-nitroanilide (52 mM NaCl, 0.5% Triton X-100 (w/v), 10% dimethylformamide (v/v), pH 8.0) [Wiesner 2005]; 3.1 mM for Abz-VADCADRQ-EDDnp [Korkmaz 2007]; 3.3 mM for Abz-VADCRDRQ-EDDnp [Korkmaz 2007]; 6.5 mM for 2-aminobenzoyl-VADCADQ-EDDnp [Korkmaz 2007]; 12 mM for Abz-VADCDDRQ-EDDnp [Korkmaz 2007]; 12.3 mM for 2-aminobenzoyl-VADCAQ-EDDnp [Korkmaz 2007]
KM in Homo sapiens: 0.0174 mM for Abz-Tyr-Tyr-Abu-(5-amino-2-nitrobenzoyl)-Gln-NH2 (in 0.1 M Tris-HCl buffer, pH 7.5, with 500 mM NaCl at 25°C) [Wysocka 2010a]; 0.0251 mM for Abz-Tyr-Tyr-Abu-(5-amino-2-nitrobenzoyl)-Asn-NH2 (in 0.1 M Tris-HCl buffer, pH 7.5, with 500 mM NaCl at 25°C) [Wysocka 2010a]; 0.0253 mM for Abz-Tyr-Tyr-Abu-(5-amino-2-nitrobenzoyl)-Glu-NH2 (in 0.1 M Tris-HCl buffer, pH 7.5, with 500 mM NaCl at 25°C) [Wysocka 2010a]; 0.0278 mM for Abz-Tyr-Tyr-Abu-(5-amino-2-nitrobenzoyl)-Ser-NH2 (in 0.1 M Tris-HCl buffer, pH 7.5, with 500 mM NaCl at 25°C) [Wysocka 2010a]; 0.0281 mM for Abz-Tyr-Tyr-Abu-(5-amino-2-nitrobenzoyl)-Asp-NH2 (in 0.1 M Tris-HCl buffer, pH 7.5, with 500 mM NaCl at 25°C) [Wysocka 2010a]; 0.0314 mM for Abz-Tyr-Tyr-Abu-(5-amino-2-nitrobenzamide) (in 0.1 M Tris-HCl buffer, pH 7.5, with 500 mM NaCl at 25°C) [Wysocka 2010a]; 0.0321 mM for Abz-Tyr-Tyr-Abu-(5-amino-2-nitrobenzoyl)-Thr-NH2 (in 0.1 M Tris-HCl buffer, pH 7.5, with 500 mM NaCl at 25°C) [Wysocka 2010a]; 0.0357 mM for Abz-Tyr-Tyr-Abu-(5-amino-2-nitrobenzoyl)-His-NH2 (in 0.1 M Tris-HCl buffer, pH 7.5, with 500 mM NaCl at 25°C) [Wysocka 2010a]; 0.0642 mM for Abz-Tyr-Tyr-Abu-(5-amino-2-nitrobenzoyl)-Arg-NH2 (in 0.1 M Tris-HCl buffer, pH 7.5, with 500 mM NaCl at 25°C) [Wysocka 2010a]; 0.0729 mM for Abz-Tyr-Tyr-Abu-(5-amino-2-nitrobenzoyl)-Lys-NH2 (in 0.1 M Tris-HCl buffer, pH 7.5, with 500 mM NaCl at 25°C) [Wysocka 2010a]; 0.1242 mM for Abz-Tyr-Tyr-Abu-(5-amino-2-nitrobenzoyl)-Gly-NH2 (in 0.1 M Tris-HCl buffer, pH 7.5, with 500 mM NaCl at 25°C) [Wysocka 2010a]; 0.1731 mM for Abz-Tyr-Tyr-Abu-(5-amino-2-nitrobenzoyl)-Ala-NH2 (in 0.1 M Tris-HCl buffer, pH 7.5, with 500 mM NaCl at 25°C) [Wysocka 2010a]; 0.1823 mM for Abz-Tyr-Tyr-Abu-(5-amino-2-nitrobenzoyl)-Pro-NH2 (in 0.1 M Tris-HCl buffer, pH 7.5, with 500 mM NaCl at 25°C) [Wysocka 2010a]; 0.2436 mM for Abz-Tyr-Tyr-Abu-(5-amino-2-nitrobenzoyl)-Leu-NH2 (in 0.1 M Tris-HCl buffer, pH 7.5, with 500 mM NaCl at 25°C) [Wysocka 2010a]; 0.2763 mM for Abz-Tyr-Tyr-Abu-(5-amino-2-nitrobenzoyl)-Ile-NH2 (in 0.1 M Tris-HCl buffer, pH 7.5, with 500 mM NaCl at 25°C) [Wysocka 2010a]; 0.3124 mM for Abz-Tyr-Tyr-Abu-(5-amino-2-nitrobenzoyl)-Val-NH2 (in 0.1 M Tris-HCl buffer, pH 7.5, with 500 mM NaCl at 25°C) [Wysocka 2010a]; 0.9823 mM for Abz-Tyr-Tyr-Abu-(5-amino-2-nitrobenzoyl)-Tyr-NH2 (in 0.1 M Tris-HCl buffer, pH 7.5, with 500 mM NaCl at 25°C) [Wysocka 2010a]; 1.126 mM for Abz-Tyr-Tyr-Abu-(5-amino-2-nitrobenzoyl)-Phe-NH2 (in 0.1 M Tris-HCl buffer, pH 7.5, with 500 mM NaCl at 25°C) [Wysocka 2010a]
KM in Homo sapiens: 1.274 mM for Abz-Tyr-Tyr-Abu-(5-amino-2-nitrobenzoyl)-Trp-NH2 (in 0.1 M Tris-HCl buffer, pH 7.5, with 500 mM NaCl at 25°C) [Wysocka 2010a]; 0.0011 mM for 2-aminobenzoyl-Val-Ala-Asp-Nva-Ala-Asp-Tyr-Gln-N-(2,4-dinitrophenyl)-ethylenediamine (pH and temperature not specified in the publication) [Grzywa 2019]; 0.0032 mM for 2-aminobenzoyl-Tyr-Tyr-aminobutyl-Asn-Glu-Pro-Tyr(3-NO2)-NH2 (pH and temperature not specified in the publication) [Grzywa 2019]; 0.0033 mM for 2-aminobenzoyl-Val-Ala-Asp-Cys-Arg-Asp-Arg-Gln-N-(2,4-dinitrophenyl)-ethylenediamine (pH and temperature not specified in the publication) [Grzywa 2019]; 0.0123 mM for 2-aminobenzoyl-Val-Ala-Asp-Cys-Ala-Gln-N-(2,4-dinitrophenyl)-ethylenediamine (pH and temperature not specified in the publication) [Grzywa 2019]; 0.0174 mM for 2-aminobenzoyl-Tyr-Tyr-aminobutyl-(5-amino-2-nitrobenzoyl)-Gln-NH2 (pH and temperature not specified in the publication) [Grzywa 2019]; 0.028 mM for tert-butyloxycarbonyl-Ala-Ala-Val-S-benzyl ester (pH and temperature not specified in the publication) [Grzywa 2019]; 0.0314 mM for 2-aminobenzoyl-Tyr-Tyr-aminobutyl-(5-amino-2-nitrobenzoyl)-NH2 (pH and temperature not specified in the publication) [Grzywa 2019]; 0.05 mM for O-methyl-succinyl-Ala-Ala-Pro-Ala-S-benzyl ester (pH and temperature not specified in the publication) [Grzywa 2019]; 0.063 mM for tert-butyloxycarbonyl-Ala-Ala-Nva-S-benzyl ester (pH and temperature not specified in the publication) [Grzywa 2019]; 0.192 mM for succinyl-Ala-Ala-Nva-S-benzyl ester (pH and temperature not specified in the publication) [Grzywa 2019]; 0.27 mM for O-methyl-succinyl-Ala-Ala-Pro-Val-4-nitroanilide (pH and temperature not specified in the publication) [Grzywa 2019]; 0.66 mM for tert-butyloxycarbonyl-Ala-O-4-nitrophenyl ester (pH and temperature not specified in the publication) [Grzywa 2019]
kcat in Homo sapiens: 1.9 s-1 for tert-butyloxycarbonyl-Ala-Ala-Ile thiobenzyl ester [Kam 1992]; 10.1 s-1 for tert-butyloxycarbonyl-Ala-Ala-Ala thiobenzyl ester [Kam 1992]; 10.4 s-1 for tert-butyloxycarbonyl-Ala-Ala-Val thiobenzyl ester [Kam 1992]; 12.2 s-1 for tert-butyloxycarbonyl-Ala-Ala-Met thiobenzyl ester [Kam 1992]; 19 s-1 for Succinyl-Ala-Ala-norvaline thiobenzyl ester [Kam 1992]; 63.3 s-1 for tert-butyloxycarbonyl-Ala-Ala-norvaline thiobenzyl ester [Kam 1992]; turnover numbers of peptidyl thiobenzyl esters [Brubaker 1992]; 2-8 s-1 for Suc-Leu-Val-Glu-Ala-p-nitroanilide (pH 7.4, 25°C) [Koehl 2003]; 3-6 s-1 for Suc-Ala-Tyr-Leu-Val-p-nitroanilide (pH 7.4, 25°C) [Koehl 2003]; 5.4 s-1 for Suc-Ala-Ala-Pro-Nva-p-nitroanilide (pH 7.4, 25°C) [Koehl 2003]; 12 s-1 for Suc-Ala-Ala-Pro-Val-p-nitroanilide (pH 7.4, 25°C) [Koehl 2003]; 13.2 s-1 for Ac-Ala-Ala-Pro-Ala-p-nitroanilide (pH 7.4, 25°C) [Koehl 2003]; 13.8 s-1 for Suc-Ala-Ala-Pro-Ala-p-nitroanilide (pH 7.4, 25°C) [Koehl 2003]; 16.2 s-1 for Suc-Ala-Ala-Pro-Ile-p-nitroanilide (pH 7.4, 25°C) [Koehl 2003]; 18 s-1 for Boc-Ala-Ala-Pro-Ala-p-nitroanilide (pH 7.4, 25°C) [Koehl 2003]; 22.2 s-1 for Suc-Leu-Val-Glu-Ala-p-nitroanilide (pH 7.4, 25°C) [Koehl 2003]; 30 s-1 for Suc-Ala-Ala-Pro-2-aminobutyric acid-p-nitroanilide (pH 7.4, 25°C) [Koehl 2003]; 30 s-1 for MeOSuc-Ala-Ala-Pro-Val-p-nitroanilide (pH 7.4,25°C) [Koehl 2003]; 60 s-1 for Suc-Ala-Ala-Glu-Val-p-nitroanilide (pH 7.4, 25°C) [Koehl 2003]; 60 s-1 for Ac-Ala-Ala-Pro-Val-p-nitroanilide (pH 7.4, 25°C) [Koehl 2003]; 84 s-1 for Suc-Ala-Ala-Asp-Val-p-nitroanilide (pH 7.4, 25°C) [Koehl 2003]; 138 s-1 for MeOSuc-Lys(2-picolinoyl)-Ala-Pro-Val-p-nitroanilide (H 7.4, 25°C) [Koehl 2003]; 192 s-1 for MeOSuc-Lys(2-picolinoyl)-Tyr-Asp-Ala-p-nitroanilide (H 7.4, 25°C) [Koehl 2003]; 660 s-1 for MeOSuc-Lys(2-picolinoyl)-Tyr-Asp-Val-p-nitroanilide (H 7.4, 25°C) [Koehl 2003]; 0.26 s-1 for MeOSuc-AIPM-4-nitroanilide (52 mM NaCl, 0.5% Triton X-100 (w/v), 10% dimethylformamide (v/v), pH 8.0) [Wiesner 2005]; 0.37 s-1 for Suc-AAPV-4-nitroanilide (52 mM NaCl, 0.5% Triton X-100 (w/v), 10% dimethylformamide (v/v), pH 8.0) [Wiesner 2005]; 0.59 s-1 for MeOSuc-AAPV-4-nitroanilide (52 mM NaCl, 0.5% Triton X-100 (w/v), 10% dimethylformamide (v/v), pH 8.0) [Wiesner 2005]; 1.1 s-1 for Abz-Tyr-Tyr-Abu-(5-amino-2-nitrobenzoyl)-Pro-NH2 (in 0.1 M Tris-HCl buffer, pH 7.5, with 500 mM NaCl at 25°C) [Wysocka 2010a]; 1.3 s-1 for Abz-Tyr-Tyr-Abu-(5-amino-2-nitrobenzoyl)-Phe-NH2 (in 0.1 M Tris-HCl buffer, pH 7.5, with 500 mM NaCl at 25°C) [Wysocka 2010a]
kcat in Homo sapiens: 1.3 s-1 for Abz-Tyr-Tyr-Abu-(5-amino-2-nitrobenzoyl)-Trp-NH2 (in 0.1 M Tris-HCl buffer, pH 7.5, with 500 mM NaCl at 25°C) [Wysocka 2010a]; 1.6 s-1 for Abz-Tyr-Tyr-Abu-(5-amino-2-nitrobenzoyl)-Tyr-NH2 (in 0.1 M Tris-HCl buffer, pH 7.5, with 500 mM NaCl at 25°C) [Wysocka 2010a]; 1.8 s-1 for Abz-Tyr-Tyr-Abu-(5-amino-2-nitrobenzoyl)-Ile-NH2 (in 0.1 M Tris-HCl buffer, pH 7.5, with 500 mM NaCl at 25°C) [Wysocka 2010a]; 2 s-1 for Abz-Tyr-Tyr-Abu-(5-amino-2-nitrobenzoyl)-Leu-NH2 (in 0.1 M Tris-HCl buffer, pH 7.5, with 500 mM NaCl at 25°C) [Wysocka 2010a]; 2.1 s-1 for Abz-Tyr-Tyr-Abu-(5-amino-2-nitrobenzoyl)-Ala-NH2 (in 0.1 M Tris-HCl buffer, pH 7.5, with 500 mM NaCl at 25°C) [Wysocka 2010a]; 2.5 s-1 for Abz-Tyr-Tyr-Abu-(5-amino-2-nitrobenzoyl)-Lys-NH2 (in 0.1 M Tris-HCl buffer, pH 7.5, with 500 mM NaCl at 25°C) [Wysocka 2010a]; 2.6 s-1 for Abz-Tyr-Tyr-Abu-(5-amino-2-nitrobenzoyl)-Arg-NH2 (in 0.1 M Tris-HCl buffer, pH 7.5, with 500 mM NaCl at 25°C) [Wysocka 2010a]; 2.8 s-1 for Abz-Tyr-Tyr-Abu-(5-amino-2-nitrobenzoyl)-Thr-NH2 (in 0.1 M Tris-HCl buffer, pH 7.5, with 500 mM NaCl at 25°C) [Wysocka 2010a]; 3.1 s-1 for Abz-Tyr-Tyr-Abu-(5-amino-2-nitrobenzoyl)-His-NH2 (in 0.1 M Tris-HCl buffer, pH 7.5, with 500 mM NaCl at 25°C) [Wysocka 2010a]; 3.2 s-1 for Abz-Tyr-Tyr-Abu-(5-amino-2-nitrobenzoyl)-Gly-NH2 (in 0.1 M Tris-HCl buffer, pH 7.5, with 500 mM NaCl at 25°C) [Wysocka 2010a]; 3.3 s-1 for Abz-Tyr-Tyr-Abu-(5-amino-2-nitrobenzoyl)-Glu-NH2 (in 0.1 M Tris-HCl buffer, pH 7.5, with 500 mM NaCl at 25°C) [Wysocka 2010a]; 4.7 s-1 for Abz-Tyr-Tyr-Abu-(5-amino-2-nitrobenzoyl)-Val-NH2 (in 0.1 M Tris-HCl buffer, pH 7.5, with 500 mM NaCl at 25°C) [Wysocka 2010a]; 4.8 s-1 for Abz-Tyr-Tyr-Abu-(5-amino-2-nitrobenzoyl)-Asp-NH2 (in 0.1 M Tris-HCl buffer, pH 7.5, with 500 mM NaCl at 25°C) [Wysocka 2010a]; 5.1 s-1 for Abz-Tyr-Tyr-Abu-(5-amino-2-nitrobenzoyl)-Ser-NH2 (in 0.1 M Tris-HCl buffer, pH 7.5, with 500 mM NaCl at 25°C) [Wysocka 2010a]; 5.3 s-1 for Abz-Tyr-Tyr-Abu-(5-amino-2-nitrobenzoyl)-Asn-NH2 (in 0.1 M Tris-HCl buffer, pH 7.5, with 500 mM NaCl at 25°C) [Wysocka 2010a]; 5.9 s-1 for Abz-Tyr-Tyr-Abu-(5-amino-2-nitrobenzamide) (in 0.1 M Tris-HCl buffer, pH 7.5, with 500 mM NaCl at 25°C) [Wysocka 2010a]; 6.4 s-1 for Abz-Tyr-Tyr-Abu-(5-amino-2-nitrobenzoyl)-Gln-NH2 (in 0.1 M Tris-HCl buffer, pH 7.5, with 500 mM NaCl at 25°C) [Wysocka 2010a]
kcat/KM in Homo sapiens: 0.5 mM-1 s-1 for Abz-Tyr-Tyr-Abu-(5-amino-2-nitrobenzoyl)-Pro-NH2 (in 0.1 M Tris-HCl buffer, pH 7.5, with 500 mM NaCl at 25°C) [Wysocka 2010a]; 0.9 mM-1 s-1 for Abz-Tyr-Tyr-Abu-(5-amino-2-nitrobenzoyl)-Trp-NH2 (in 0.1 M Tris-HCl buffer, pH 7.5, with 500 mM NaCl at 25°C) [Wysocka 2010a]; 1.1 mM-1 s-1 for Abz-Tyr-Tyr-Abu-(5-amino-2-nitrobenzoyl)-Phe-NH2 (in 0.1 M Tris-HCl buffer, pH 7.5, with 500 mM NaCl at 25°C) [Wysocka 2010a]; 1.6 mM-1 s-1 for Abz-Tyr-Tyr-Abu-(5-amino-2-nitrobenzoyl)-Tyr-NH2 (in 0.1 M Tris-HCl buffer, pH 7.5, with 500 mM NaCl at 25°C) [Wysocka 2010a]; 6.5 mM-1 s-1 for Abz-Tyr-Tyr-Abu-(5-amino-2-nitrobenzoyl)-Ile-NH2 (in 0.1 M Tris-HCl buffer, pH 7.5, with 500 mM NaCl at 25°C) [Wysocka 2010a]; 7.2 mM-1 s-1 for Abz-Tyr-Tyr-Abu-(5-amino-2-nitrobenzoyl)-Leu-NH2 (in 0.1 M Tris-HCl buffer, pH 7.5, with 500 mM NaCl at 25°C) [Wysocka 2010a]; 12.2 mM-1 s-1 for Abz-Tyr-Tyr-Abu-(5-amino-2-nitrobenzoyl)-Ala-NH2 (in 0.1 M Tris-HCl buffer, pH 7.5, with 500 mM NaCl at 25°C) [Wysocka 2010a]; 15.1 mM-1 s-1 for Abz-Tyr-Tyr-Abu-(5-amino-2-nitrobenzoyl)-Val-NH2 (in 0.1 M Tris-HCl buffer, pH 7.5, with 500 mM NaCl at 25°C) [Wysocka 2010a]; 25.8 mM-1 s-1 for Abz-Tyr-Tyr-Abu-(5-amino-2-nitrobenzoyl)-Gly-NH2 (in 0.1 M Tris-HCl buffer, pH 7.5, with 500 mM NaCl at 25°C) [Wysocka 2010a]; 34.3 mM-1 s-1 for Abz-Tyr-Tyr-Abu-(5-amino-2-nitrobenzoyl)-Lys-NH2 (in 0.1 M Tris-HCl buffer, pH 7.5, with 500 mM NaCl at 25°C) [Wysocka 2010a]; 41.1 mM-1 s-1 for Abz-Tyr-Tyr-Abu-(5-amino-2-nitrobenzoyl)-Arg-NH2 (in 0.1 M Tris-HCl buffer, pH 7.5, with 500 mM NaCl at 25°C) [Wysocka 2010a]; 86.7 mM-1 s-1 for Abz-Tyr-Tyr-Abu-(5-amino-2-nitrobenzoyl)-His-NH2 (in 0.1 M Tris-HCl buffer, pH 7.5, with 500 mM NaCl at 25°C) [Wysocka 2010a]; 87.3 mM-1 s-1 for Abz-Tyr-Tyr-Abu-(5-amino-2-nitrobenzoyl)-Thr-NH2 (in 0.1 M Tris-HCl buffer, pH 7.5, with 500 mM NaCl at 25°C) [Wysocka 2010a]; 138.2 mM-1 s-1 for Abz-Tyr-Tyr-Abu-(5-amino-2-nitrobenzoyl)-Glu-NH2 (in 0.1 M Tris-HCl buffer, pH 7.5, with 500 mM NaCl at 25°C) [Wysocka 2010a]; 170.8 mM-1 s-1 for Abz-Tyr-Tyr-Abu-(5-amino-2-nitrobenzoyl)-Asp-NH2 (in 0.1 M Tris-HCl buffer, pH 7.5, with 500 mM NaCl at 25°C) [Wysocka 2010a]; 183.8 mM-1 s-1 for Abz-Tyr-Tyr-Abu-(5-amino-2-nitrobenzoyl)-Ser-NH2 (in 0.1 M Tris-HCl buffer, pH 7.5, with 500 mM NaCl at 25°C) [Wysocka 2010a]; 188.9 mM-1 s-1 for Abz-Tyr-Tyr-Abu-(5-amino-2-nitrobenzamide) (in 0.1 M Tris-HCl buffer, pH 7.5, with 500 mM NaCl at 25°C) [Wysocka 2010a]; 201.2 mM-1 s-1 for Abz-Tyr-Tyr-Abu-(5-amino-2-nitrobenzoyl)-Asn-NH2 (in 0.1 M Tris-HCl buffer, pH 7.5, with 500 mM NaCl at 25°C) [Wysocka 2010a]
kcat/KM in Homo sapiens: 274.9 mM-1 s-1 for Abz-Tyr-Tyr-Abu-(5-amino-2-nitrobenzoyl)-Gln-NH2 (in 0.1 M Tris-HCl buffer, pH 7.5, with 500 mM NaCl at 25°C) [Wysocka 2010a]; 1500 mM-1 s-1 for N-Boc-3-[2-[2-(1'-methyl)pyrrolo]benzoxazol-5-yl]-Ala-Tyr-Tyr-Abu-(5-amino-2-nitrobenzamide) [Wysocka 2010b]; 1.6 mM-1 s-1 for 2-aminobenzoyl-Gln-Asp-Met-Ala-Val-Val-Gln-Ser-Val-Pro-Gln-N-(2,4-dinitrophenyl)-ethylenediamine (pH and temperature not specified in the publication) [Grzywa 2019]; 3.05 mM-1 s-1 for O-methyl-succinyl-Ala-Ala-Pro-Val-4-nitroanilide (pH and temperature not specified in the publication) [Grzywa 2019]; 15.15 mM-1 s-1 for tert-butyloxycarbonyl-Ala-O-4-nitrophenyl ester (pH and temperature not specified in the publication) [Grzywa 2019]; 80.51 mM-1 s-1 for biotinyl-Val-Tyr-Asp-Nva-4-nitroanilide (pH and temperature not specified in the publication) [Grzywa 2019]; 95.7 mM-1 s-1 for 2-aminobenzoyl-Gln-Pro-Met-Ala-Val-Val-Gln-Ser-Val-Pro-Gln-N-(2,4-dinitrophenyl)-ethylenediamine (pH and temperature not specified in the publication) [Grzywa 2019]; 188.9 mM-1 s-1 for 2-aminobenzoyl-Tyr-Tyr-aminobutyl-(5-amino-2-nitrobenzoyl)-NH2 (pH and temperature not specified in the publication) [Grzywa 2019]; 220 mM-1 s-1 for O-methyl-succinyl-Ala-Ala-Pro-Ala-S-benzyl ester (pH and temperature not specified in the publication) [Grzywa 2019]; 274.9 mM-1 s-1 for 2-aminobenzoyl-Tyr-Tyr-aminobutyl-(5-amino-2-nitrobenzoyl)-Gln-NH2 (pH and temperature not specified in the publication) [Grzywa 2019]; 292 mM-1 s-1 for 2-aminobenzoyl-Val-Ala-Asp-Cys-Ala-Gln-N-(2,4-dinitrophenyl)-ethylenediamine (pH and temperature not specified in the publication) [Grzywa 2019]; 360 mM-1 s-1 for acetyl-Glu(O-benzyl)-Lys(Ac)-Pro(4-O-benzyl)-Nva-7-amido-4-carbamoylmethylcoumarin (pH and temperature not specified in the publication) [Grzywa 2019]; 380 mM-1 s-1 for tert-butyloxycarbonyl-Ala-Ala-Val-S-benzyl ester (pH and temperature not specified in the publication) [Grzywa 2019]; 470 mM-1 s-1 for succinyl-Ala-Ala-Nva-S-benzyl ester (pH and temperature not specified in the publication) [Grzywa 2019]; 1000 mM-1 s-1 for tert-butyloxycarbonyl-Ala-Ala-Nva-S-benzyl ester (pH and temperature not specified in the publication) [Grzywa 2019]; 1596 mM-1 s-1 for 2-aminobenzoyl-Tyr-Tyr-aminobutyl-Asn-Glu-Pro-Tyr(3-NO2)-NH2 (pH and temperature not specified in the publication) [Grzywa 2019]; 6500 mM-1 s-1 for 2-aminobenzoyl-Val-Ala-Asp-Cys-Arg-Asp-Arg-Gln-N-(2,4-dinitrophenyl)-ethylenediamine (pH and temperature not specified in the publication) [Grzywa 2019]
kcat/KM in Homo sapiens: 7200 mM-1 s-1 for 2-aminobenzoyl-Val-Ala-Asp-Nva-Ala-Asp-Tyr-Gln-N-(2,4-dinitrophenyl)-ethylenediamine (pH and temperature not specified in the publication) [Grzywa 2019]
Specific activity in Homo sapiens: assay methods [Kam 1992]
Function in Homo sapiens: physiological function (all c-ANCA-positive samples (diagnosed Wegener granulomatosis) show a significant increase of PR3 activity) [Wysocka 2010b]; physiological function (neutrophil activation by PR3 antineutrophil cytoplasmic autoantibodies (ANCAs). CD177 may be a determinant of membrane expression of PR3 and, as such, influences the potential of neutrophils to be activated by PR3 ANCAs) [Hu 2009a]; physiological function (activation of IL-1beta in a manner independent of caspase 1 is especially apparent in the acute phase of inflammation, characterized by a predominantly neutrophilic infiltrate that serves as a source for PR3) [Joosten 2009]; physiological function (is a major anti-neutrophil cytoplasmic autoantibodies (ANCA)-antigen in Wegener's granulomatosis. Abnormally expressed membrane-bound PR3 is involved in the development and severity of Wegener's granulomatosis. Strong correlation of the percentages of membrane-bound PR3 high neutrophils between monozygotic twins but not in dizygotic twins. PR3 is externalized during neutrophil apoptosis independent of degranulation, which is mediated by phospholipid scramblase 1. CD177-deficient neutrophils also can be activated by PR3-anti-neutrophil cytoplasmic autoantibodies in vitro, thus CD177 is not necessary for this signaling) [Hu 2009b]; physiological function (involvement in the regulation of intracellular functions such as proliferation or apoptosis. Its membrane expression is a risk factor in chronic inflammatory diseases. PR3 is the preferred target antigen in Wegener's granulomatosis. Colocalization of PR3 with the integrin CD11b/CD18 (b2 integrin), the Fcgamma receptor FcgRIIIb and the p22phox subunit of cytochrome b558 in the membrane. Both PR3 and phospholipid scramblase 1 are associated within the same protein complex) [Hajjar 2010]; physiological function (significant Pr3 activity at the surface of activated neutrophils but not at the surface of quiescent neutrophils whatever the constitutive expression. Permanent presence of inactive Pr3 at the surface of quiescent neutrophils, which may explain why Pr3 is a major target of anti-neutrophil cytoplasmic antibodies, whose binding activates neutrophils and triggers inflammation, as in Wegener granulomatosis) [Korkmaz 2009]; physiological function (neutrophil-derived PR3 can induce kallikrein-independent activation of the kinin pathway) [Kahn 2009]; physiological function (anti-neutrophil cytoplasmic antibodies (cANCAs) from Wegeners granulomatosis patients at least in part recognize similar surface structures as do mouse antibodies and compete with the binding of alpha1-protease inhibitor to PR3) [Kuhl 2010]
Function in Homo sapiens: physiological function (occurrence of anti-neutrophil-cytoplasmic antibodies (ANCA) directed against proteinase-3 is a hallmark of Wegeners granulomatosis. Association of anti-PR3 titers and disease activity, which remains controversial. PR3 antigen elicits strong Th1-responses via dendritic cell maturation and subsequent antigen presentation to T-cells. Initial immune response in autoimmunity is directed against complementary PR3, resulting in the formation of antibodies against complementary PR3 (idiotypic response). Later on, an anti-idiotypic response against anti-complementary PR3 antibodies evolves. The antibodies formed during this anti-idiotypic response react to the sense autoantigen PR3. ANCA produced by granuloma-resident B cells bind to primed neutrophils that express PR3 on their surface. Genetic sequences complementary to human PR3 gene are detected in pathogens like Staphylococcus aureus, Ross River virus and Entamoeba histolytica. complementary PR3 transcripts are absent from healthy controls, PR3-ANCA-negative or lupus patients. Complementary PR3 mRNA is present in leukocytes of PR3-ANCA patients) [Hua 2009]; physiological function (PRTN3-specific CD4+ T-cells precursors are part of normal human T-cell repertoires. T-cell precursors specific for various PRTN3 epitopes can be activated when properly stimulated. T-cell clones proliferate in response to peptides PRTN358 (GTLIHPSFVLTAAHALRDI), PRTN3216 (IDSFVIWGAATRLFPDFF), PRTN3235 (RVALYVDWIRSTLRR), and PRTN3241 (DWIRSTLRRVEAKGRP). T-cell clones specific for these four PRTN3 peptides strongly respond to autologous peripheral blood mononuclear cells in the presence of corresponding peptides. Only PRTN3235 is recognized by CD4+ T-cells as a naturally processed HLAclass-II-epitope. PRTN3235-specific CD4+ T-cells do not proliferate vigorously to stimulation with PRTN3-positive leukemia cell. PRTN3235 is able to induce T-cell responses in individuals with diverse DR genotypes) [Piesche 2009]; metabolism (pro-PR3 interacts with CD63 upon heterologous co-expression in COS cells but endogenous interaction is not detected although cell surface proPR3 and CD63 are co-endocytosed in myelomonocytic cells. Cell surface pro-PR3 turns over more rapidly than cell surface CD63 consistent with processing/degradation of the pro-protease but recycling of CD63. Colocalization of proPR3 and CD63 with clathrin and Rab 7 suggests trafficking through coated vesicles and late endosomes. Blocking the C-terminus of pro-PR3 by creating a fusion with FK506 binding protein does not inhibit endosomal re-uptake of proPR3) [Kaellquist 2010]
Function in Homo sapiens: physiological function PR3 membrane insertion appears to be pivotal for its proinflammatory activities, such as extracellular proteolysis and impairment of apoptotic cell clearance, but also for myeloid cell proliferation [Kantari 2011]; malfunction (excessive release of proteases mediates tissue damage) [Hwang 2015]; physiological function (the enzyme is involved in granulomatosis with polyangiitis, anti-neutrophil cytoplasmic antibodies with proteinase 3 specificity are not implicated in the pathogenesis) [Hinkofer 2015]; proteinase 3 is an abundant serine protease with high similarity to neutrophil elastase [Hinkofer 2013]; physiological function (proteinase 3 is a major autoimmune target in systemic vasculitis. Proteinase 3 is an abundant serine protease of neutrophil granules and a major target of PR3 antineutrophil cytoplasmic autoantibodies in granulomatosis with polyangiitis. Some of the enzyme synthesized by promyelocytes in the bone marrow escape the targeting to granules and occur on the plasma membrane of naive and primed neutrophils. This membrane-associated PR3 antigen may represent pro-PR3, mature PR3, or both forms) [Hinkofer 2013]; evolution (neutrophil serine proteases, proteinase 3 and human neutrophil elastase, share high sequence similarity, but have different substrate specificities and functions) [Budnjo 2014]; metabolism (the enzyme is a target for chronic inflammatory diseases) [Budnjo 2014]; metabolism (PR3 concentration in azurophilic granules is approximately 3 times higher than that of human neutrophil elastase and cathepsin G, and the enzyme is less susceptible to inhibition by endogenous serine protease inhibitors correlates with PR3 implication in various pathological processes) [Grzywa 2019]; similarly to azurocidin or CatG, PR3 can also act via the non-catalytic mechanism [Grzywa 2019]; physiological function (the physiological role of PR3 is seen either inside the phagocytic vacuoles or externally where PR3 is engaged in processing of proinflammatory cytokines, receptors, heat shock proteins and other host proteins which after PR3-mediated hydrolysis lead to the generation of antibacterial peptides (e.g. cathelicidin hCAP-18). PR3 is capable of hydrolyzing several extracellular matrix proteins including collagen, elastin, fibronectin and laminin causing the inflammation and tissue injury. PR3 is also known as the antigen in granulomatosis with polyangiitis (GPA), a chronic inflammatory condition that triggers autoimmune response resulting in the production of antineutrophil cytoplasmic antibodies (ANCA). As the binding of ANCA activates neutrophils and therefore increases the level of cell surface PR3, the protein is directly involved in the pathogenesis of the disease) [Grzywa 2019]

Enzyme: EC 3.4.21.76: Myeloblastin.

References:
[Kam 1992] Kam, C.M.; Kerrigan, J.E.; Dolman, K.M.; Goldschmeding, R.; von dem Borne, A.E.G.K.; Powers, J.C. Substrate and inhibitor studies on proteinase 3 (1992), FEBS Lett., 297, 119-123.
[Brubaker 1992] Brubaker, M.J.; Groutas, W.C.; Hoidal, J.R.; Rao, N.V. Human neutrophil proteinase 3: mapping of the substrate binding site using peptidyl thiobenzyl esters (1992), Biochem. Biophys. Res. Commun., 188, 1318-1324.
[Koehl 2003] Koehl, C.; Knight, C.G.; Bieth, J.G. Compared action of neutrophil proteinase 3 and elastase on model substrates. Favorable effect of S'-P' interactions on proteinase 3 catalysts (2003), J. Biol. Chem., 278, 12609-12612.
[Korkmaz 2004] Korkmaz, B.; Attucci, S.; Moreau, T.; Godat, E.; Juliano, L.; Gauthier, F. Design and use of highly specific substrates of neutrophil elastase and proteinase 3 (2004), Am. J. Respir. Cell Mol. Biol., 30, 801-807.
[Wiesner 2005] Wiesner, O.; Litwiller, R.D.; Hummel, A.M.; Viss, M.A.; McDonald, C.J.; Jenne, D.E.; Fass, D.N.; Specks, U. Differences between human proteinase 3 and neutrophil elastase and their murine homologues are relevant for murine model experiments (2005), FEBS Lett., 579, 5305-5312.
[Korkmaz 2007] Korkmaz, B.; Hajjar, E.; Kalupov, T.; Reuter, N.; Brillard-Bourdet, M.; Moreau, T.; Juliano, L.; Gauthier, F. Influence of charge distribution at the active site surface on the substrate specificity of human neutrophil protease 3 and elastase. A kinetic and molecular modeling analysis (2007), J. Biol. Chem., 282, 1989-1997.
[Wysocka 2010a] Wysocka, M.; Lesner, A.; Majkowska, G.; Legowska, A.; Guzow, K.; Rolka, K.; Wiczk, W. The new fluorogenic substrates of neutrophil proteinase 3 optimized in prime site region (2010), Anal. Biochem., 399, 196-201.
[Wysocka 2010b] Wysocka, M.; Lesner, A.; Guzow, K.; Kulczycka, J.; Legowska, A.; Wiczk, W.; Rolka, K. Highly specific substrates of proteinase 3 containing 3-(2-benzoxazol-5-yl)-l-alanine and their application for detection of this enzyme in human serum (2010), Anal. Chem., 82, 3883-3889.
[Hu 2009a] Hu, N.; Westra, J.; Huitema, M.G.; Bijl, M.; Brouwer, E.; Stegeman, C.A.; Heeringa, P.; Limburg, P.C.; Kallenberg, C.G. Coexpression of CD177 and membrane proteinase 3 on neutrophils in antineutrophil cytoplasmic autoantibody-associated systemic vasculitis: anti-proteinase 3-mediated neutrophil activation is independent of the role of CD177-expressing neutrophils (2009), Arthritis Rheum., 60, 1548-1557.
[Joosten 2009] Joosten, L.A.; Netea, M.G.; Fantuzzi, G.; Koenders, M.I.; Helsen, M.M.; Sparrer, H.; Pham, C.T.; van der Meer, J.W.; Dinarello, C.A.; van den Berg, W.B. Inflammatory arthritis in caspase 1 gene-deficient mice: contribution of proteinase 3 to caspase 1-independent production of bioactive interleukin-1beta (2009), Arthritis Rheum., 60, 3651-3662.
[Hu 2009b] Hu, N.; Westra, J.; Kallenberg, C.G. Membrane-bound proteinase 3 and its receptors: relevance for the pathogenesis of Wegeners Granulomatosis (2009), Autoimmun. Rev., 8, 510-514.
[Hajjar 2010] Hajjar, E.; Broemstrup, T.; Kantari, C.; Witko-Sarsat, V.; Reuter, N. Structures of human proteinase 3 and neutrophil elastase - so similar yet so different (2010), FEBS J., 277, 2238-2254.
[Korkmaz 2009] Korkmaz, B.; Jaillet, J.; Jourdan, M.L.; Gauthier, A.; Gauthier, F.; Attucci, S. Catalytic activity and inhibition of Wegener antigen proteinase 3 on the cell surface of human polymorphonuclear neutrophils (2009), J. Biol. Chem., 284, 19896-19902.
[Kahn 2009] Kahn, R.; Hellmark, T.; Leeb-Lundberg, L.M.; Akbari, N.; Todiras, M.; Olofsson, T.; Wieslander, J.; Christensson, A.; Westman, K.; Bader, M.; Mueller-Esterl, W.; Karpman, D. Neutrophil-derived proteinase 3 induces kallikrein-independent release of a novel vasoactive kinin (2009), J. Immunol., 182, 7906-7915.
[Kuhl 2010] Kuhl, A.; Korkmaz, B.; Utecht, B.; Kniepert, A.; Schoenermarck, U.; Specks, U.; Jenne, D.E. Mapping of conformational epitopes on human proteinase 3, the autoantigen of Wegener's granulomatosis (2010), J. Immunol., 185, 387-399.
[Hua 2009] Hua, F.; Wilde, B.; Dolff, S.; Witzke, O. T-lymphocytes and disease mechanisms in Wegeners granulomatosis (2009), Kidney Blood Press. Res., 32, 389-398.
[Piesche 2009] Piesche, M.; Hildebrandt, Y.; Chapuy, B.; Wulf, G.G.; Truemper, L.; Schroers, R. Characterization of HLA-DR-restricted T-cell epitopes derived from human proteinase 3 (2009), Vaccine, 27, 4718-4723.
[Kaellquist 2010] Kaellquist, L.; Rosen, H.; Nordenfelt, P.; Calafat, J.; Janssen, H.; Persson, A.M.; Hansson, M.; Olsson, I. Neutrophil elastase and proteinase 3 trafficking routes in myelomonocytic cells (2010), Exp. Cell Res., 316, 3182-3196.
[Kantari 2011] Kantari, C.; Millet, A.; Gabillet, J.; Hajjar, E.; Broemstrup, T.; Pluta, P.; Reuter, N.; Witko-Sarsat, V. Molecular analysis of the membrane insertion domain of proteinase 3, the Wegeners autoantigen, in RBL cells: implication for its pathogenic activity (2011), J. Leukoc. Biol., 90, 941-950.
[Hwang 2015] Hwang, T.L.; Wang, W.H.; Wang, T.Y.; Yu, H.P.; Hsieh, P.W. Synthesis and pharmacological characterization of 2-aminobenzaldehyde oxime analogs as dual inhibitors of neutrophil elastase and proteinase 3 (2015), Bioorg. Med. Chem., 23, 1123-1134.
[Hinkofer 2015] Hinkofer, L.C.; Hummel, A.M.; Stone, J.H.; Hoffman, G.S.; Merkel, P.A.; Spiera, E.R.; St Clair, W.; McCune, J.W.; Davis, J.C.; Specks, U.; Jenne, D.E. Allosteric modulation of proteinase 3 activity by anti-neutrophil cytoplasmic antibodies in granulomatosis with polyangiitis (2015), J. Autoimmun., 59, 43-52.
[Hinkofer 2013] Hinkofer, L.C.; Seidel, S.A.; Korkmaz, B.; Silva, F.; Hummel, A.M.; Braun, D.; Jenne, D.E.; Specks, U. A monoclonal antibody (MCPR3-7) interfering with the activity of proteinase 3 by an allosteric mechanism (2013), J. Biol. Chem., 288, 26635-26648.
[Budnjo 2014] Budnjo, A.; Narawane, S.; Grauffel, C.; Schillinger, A.S.; Fossen, T.; Reuter, N.; Haug, B.E. Reversible ketomethylene-based inhibitors of human neutrophil proteinase 3 (2014), J. Med. Chem., 57, 9396-9408.
[Grzywa 2019] Grzywa, R.; Lesner, A.; Korkmaz, B.; Sienczyk, M. Proteinase 3 phosphonic inhibitors (2019), Biochimie, 166, 142-149 .